Alpha-galactosidase (UniProt Q42656, HMDBP13558); also called Alpha-D-galactoside galactohydrolase, Melibiase

Organism: Coffea arabica
EC: 3.2.1.22
Specific function: Preferentially cleaves alpha-1,3 and alpha-1,4 glycoside linkages. Involved in the hydrolysis of the galactomannan, it splits alpha-linked galactose moieties. It is particularly suitable for the hydrolysis of guar gum to a gum with improved gelling properties. Can cleave terminal alpha-1,3-linked galactose residues responsible for blood group B specificity from the surface of erythrocytes thereby converting these cells serologically to group O.
Domains: Melibiase_2 (PF16499), Melibiase_C (PF17801)

Gene Ontology
Biological process: carbohydrate metabolic process
Molecular function: raffinose alpha-galactosidase activity

References
PMID 8144030, PMID 8619622, PMID 11099655, PMID 17637242